DNA damage response network in SCLC cells
Targeting DNA Replication Stress and DNA Double-Strand Break Repair for Optimizing SCLC Treatment. Xing Bian, et al. Cancers (Basel). 2019 Sep;11(9):1289. PMC6770306, Figure 2

The DNA damage response network in SCLC cells. (A) The roles of the ATR-CHK1 signaling cascade in response to replication stress, replication protein A (RPA) is first loaded onto long stretches of single-strand DNA (ssDNA). The ATR was then recruited to the ssDNA sites through interaction with ATRIP. Once activated, ATR-mediated activation of CHK1 then transmits signals of replication stress through multiple mechanisms. (B) Once persistent replication stress cannot be fixed, replication forks then collapse into double-strand breaks (DSBs). In response to DSBs, SCLC cancer cells activate two major DSB repair pathways: Homologous recombination (HR) and non-homologous end joining (NHEJ). Crucial proteins involved in the HR repair pathway include BRCA1/2, CHK1/2, RAD51, ATM, etc.; the core components of the NHEJ repair pathway comprise KU70/80, XRCC4, DNA-PK, etc. Thus, constitutive activation of the replication stress response (RSR) pathway and DSB repair system is crucial for maintaining SCLC cell survival.

Text mining of the figure suggests these Homo sapiens genes: ATRIP, ATR, ATM, RAD21, BRCA1, RAD51, PALB2, XRCC4, PAXX
